Reaction: H(+) (MNXM1) [side 1] + ADP (MNXM40333) [side 1] + dipalmitoyl-1-phosphatidyl-1D-myo-inositol 4-phosphate (MNXM51134) [side 2] + phosphate (MNXM9) [side 1] = ATP (MNXM3) [side 1] + dipalmitoyl-1-phosphatidyl-1D-myo-inositol 4-phosphate (MNXM51134) [side 1] + H2O (WATER) [side 1]
Mass and charge balanced. Transport between compartments.

The same reaction in each source database:
- ModelSEED: H2O [inside] + ATP [inside] + dipalmitoyl-1-phosphatidyl-1D-myo-inositol 4-phosphate [inside] = ADP [inside] + Phosphate [inside] + H+ [inside] + dipalmitoyl-1-phosphatidyl-1D-myo-inositol 4-phosphate [outside]

Names: Mg2+-ATPase; 3.6.3.1-RXN.ce.metaexp.CPD66-46_CPD66-46; ATP phosphohydrolase (phospholipid-flipping); aminophospholipid-transporting ATPase; flippase; phospholipid-translocating ATPase
EC numbers: 3.6.3.1 (Transferred entry: 7.6.2.1)
Source identifiers: ModelSEED rxn18351
MetaNetX MNXR174677
